2-toluic acid
Homo sapiens, Comparative Toxicogenomics Database, MeSH C009502

Interactions in context:
- ALB protein binds to and affects the transport of 2-toluic acid (PMID 8831264)
